Atrazine degradation

ModelSEED model template for fungi. Each reaction is followed by the functional roles that bring it into a model.

Urea <=> H2O + Cyanamide (rxn00564; conditional)
  requires: cyanamide hydratase (EC 4.2.1.69)
H2O + H+ + N-Isopropylammelide <=> Cyanuric acid + 2-Propanamine (rxn03846; conditional)
2 H2O + Cyanuric acid <=> H+ + H2CO3 + Biuret (rxn03847; conditional)
H2O + Biuret <=> NH3 + Allophanate (rxn03849; conditional)
O2 + 2 Atrazine <=> 2 Acetone + 2 Deisopropylatrazine (rxn03850; conditional)
O2 + 2 Deisopropylatrazine <=> 2 Acetaldehyde + 2 Deisopropyldeethylatrazine (rxn03853; conditional)
O2 + 2 Atrazine <=> 2 Acetaldehyde + 2 Deethylatrazine (rxn03851; conditional)
O2 + 2 Deethylatrazine <=> 2 Acetone + 2 Deisopropyldeethylatrazine (rxn03854; conditional)
H2O + Deisopropyldeethylatrazine <=> NH3 + 2-Chloro-4-hydroxy-6-amino-1,3,5-triazine (rxn03855; gapfilling)
H2O + H+ + Melamine <=> NH3 + Ammeline (rxn04777; gapfilling)
H2O + H+ + Ammeline <=> NH3 + Ammelide (rxn04778; conditional)
H2O + H+ + Ammelide <=> NH3 + Cyanuric acid (rxn04776; conditional)
H2O + H+ + Cyromazine <=> NH3 + N-Cyclopropylammeline (rxn04779; conditional)
H2O + H+ + N-Cyclopropylammeline <=> NH3 + N-Cyclopropylammelide (rxn04780; conditional)
H2O + H+ + N-Cyclopropylammelide <=> Cyanuric acid + Cyclopropylamine (rxn04781; conditional)
H2O + Atrazine <=> H+ + Cl- + Hydroxyatrazine (rxn06933; conditional)
  requires: atrazine chlorohydrolase (EC 3.8.1.8)
H2O + 2-Chloro-4-hydroxy-6-amino-1,3,5-triazine <=> Cl- + Ammelide (rxn07177; conditional)
H2O + H+ + Hydroxyatrazine <=> Ethylamine + N-Isopropylammelide (rxn03845; conditional)
H2O + H+ + 2,4-Dihydroxy-6-(N'-ethyl)amino-1,3,5-triazine <=> Ethylamine + Cyanuric acid (rxn03858; conditional)
H2O + H+ + Deisopropylhydroxyatrazine <=> NH3 + 2,4-Dihydroxy-6-(N'-ethyl)amino-1,3,5-triazine (rxn03859; conditional)
H2O + Deisopropylatrazine <=> H+ + Cl- + Deisopropylhydroxyatrazine (rxn06935; conditional)